LPS lipid A biosynthesis in Salmonella arizonae (strain ATCC BAA-731 / CDC346-86 / RSK2980)

Class: Bacterial outer membrane biogenesis

Member: Bifunctional protein GlmU, gene glmU (SARI_03789), UniProt A9MJS2, EC 2.7.7.23, 2.3.1.157
  alpha-D-glucosamine 1-phosphate + acetyl-CoA = N-acetyl-alpha-D-glucosamine 1-phosphate + CoA + H(+) [RHEA:13725]
  N-acetyl-alpha-D-glucosamine 1-phosphate + UTP + H(+) = UDP-N-acetyl-alpha-D-glucosamine + diphosphate [RHEA:13509]
  Cofactors: Mg(2+)
  Location: Cytoplasm
  Evidence for the pathway: by sequence model
